Membrane Lipid Metabolism in Plasmodium cynomolgi strain B
Subsystem of iAM_Pc455, a genome-scale metabolic model of Plasmodium cynomolgi strain B. It holds 2 reactions and 3 genes.
The model file names no subsystems; reactions are grouped by the subsystem or pathway that their identifiers have in BiGG, VMH, KEGG or MetaCyc, so a group may be only a fragment of its pathway.

- 2 Acetyl-CoA <-> Acetoacetyl-CoA + Coenzyme A in the cytosol. Acetyl-CoA C-acetyltransferase (EC 2.3.1.9), encoded by PCYB_126420. Rhea 21038, 21037; KEGG R00238; MetaNetX MNXR95194.
- Acetyl-CoA + ATP + Bicarbonate -> ADP + H+ + Malonyl CoA + Phosphate in the cytosol. Acetyl-CoA carboxylase (EC 6.4.1.2), encoded by (PCYB_062100 or PCYB_124540) and PCYB_062100. Rhea 11308, 11311; KEGG R00742; MetaNetX MNXR95219.

Genes: PCYB_126420, PCYB_062100, PCYB_124540